Reaction: S-adenosyl-L-homocysteine (MNXM1102167) + 5'-deoxyadenosine (MNXM1103313) + 23S-rRNA-2-methyladenine2503 (MNXM728422) + L-methionine (MNXM738804) = 2 S-adenosyl-L-methionine (MNXM1363767) + adenine2503 in 23S rRNA (MNXM9906)
Not balanced or not checked.
Compounds:
- S-adenosyl-L-homocysteine (MNXM1102167; chebi:57856), C14H20N6O5S, charge 0, SMILES NC1=NC=NC2=C1N=CN2[C@@H]1O[C@H](CSCC[C@H]([NH3+])C(=O)[O-])[C@@H](O)[C@H]1O
- 5'-deoxyadenosine (MNXM1103313; chebi:17319), C10H13N5O3, charge 0, SMILES C[C@H]1O[C@@H](N2C=NC3=C2N=CN=C3N)[C@H](O)[C@@H]1O
- 23S-rRNA-2-methyladenine2503 (MNXM728422; seedM:cpd21935), C11H13N5O10P2*2, charge -2, SMILES [*]OP(=O)([O-])OC[C@H]1O[C@@H](N2C=NC3=C(N)N=C(C)N=C32)[C@H](O)[C@@H]1OP(=O)([O-])O[*]
- L-methionine (MNXM738804; chebi:57844), C5H11NO2S, charge 0, SMILES CSCC[C@H]([NH3+])C(=O)[O-]
- S-adenosyl-L-methionine (MNXM1363767; chebi:59789), C15H23N6O5S, charge 1, SMILES C[S+](CC[C@H]([NH3+])C(=O)[O-])C[C@H]1O[C@@H](N2C=NC3=C2N=CN=C3N)[C@H](O)[C@@H]1O
- adenine2503 in 23S rRNA (MNXM9906; metacycM:23S-rRNA-adenine-2503), C10H11N5O10P2*2, charge -2, SMILES [*]OP(=O)([O-])OC[C@H]1O[C@@H](N2C=NC3=C(N)N=CN=C32)[C@H](O)[C@@H]1OP(=O)([O-])O[*]

The same reaction in each source database:
- ModelSEED: 2 S-Adenosyl-L-methionine + 23S-rRNA-adenine-2503 = S-Adenosyl-homocysteine + L-Methionine + 5'-Deoxyadenosine + 23S-rRNA-2-methyladenine2503

Names: S-adenosyl-L-methionine:23S rRNA (adenine2503-C2)-methyltransferase; 23S rRNA (adenine2503-C2)-methyltransferase; Cfr; RXN-11586.c; RlmN; YfgB; 23S rRNA (adenine(2503)-C(2))-methyltransferase
EC numbers: 2.1.1.192 (23S rRNA (adenine(2503)-C(2))-methyltransferase)
Source identifiers: ModelSEED rxn21969
MetaNetX MNXR176101
